Mifepristone
Micropogonias undulatus, Comparative Toxicogenomics Database, MeSH D015735

Mifepristone binds to protein:
- ESR1, ESR2A, ESR2B (PMID 15001543)
